Possible Homo sapiens genes, matched automatically to the figure's text: CAT

Caption: Diagram of Nrf2 signaling pathway and mechanism of tryptophan metabolis influenced by plant protein-phenolic acid
Paper: Plant protein-phenolic acids as novel food-grade synergistic modulators of neuronal function: A review. Xiaoyu Zhang, et al. Food Chem X. 2025 Dec;32(NA). PMC12648587, F3
Pathway figure: Plant protein-phenolic acids as novel food-grade synergistic modulators of neuronal function: A review
